Equation: (S)-2-hydroxymethylglutarate + NAD(+) = 2-formylglutarate + NADH + H(+)
Left side:
- (S)-2-hydroxymethylglutarate: CHEBI:180543; formula C6H8O5, charge -2; SMILES O=C([O-])CC[C@@H](CO)C(=O)[O-]
- NAD(+) [NAD(1−)]: CHEBI:57540; formula C21H26N7O14P2, charge -1; SMILES NC(=O)c1ccc[n+]([C@@H]2O[C@H](COP(=O)([O-])OP(=O)([O-])OC[C@H]3O[C@@H](n4cnc5c(N)ncnc54)[C@H](O)[C@@H]3O)[C@@H](O)[C@H]2O)c1
Right side:
- 2-formylglutarate [2-formylglutarate(2−)]: CHEBI:58776; formula C6H6O5, charge -2; SMILES O=CC(CCC(=O)[O-])C(=O)[O-]
- NADH [NADH(2−)]: CHEBI:57945; formula C21H27N7O14P2, charge -2; SMILES NC(=O)C1=CN([C@@H]2O[C@H](COP(=O)([O-])OP(=O)([O-])OC[C@H]3O[C@@H](n4cnc5c(N)ncnc54)[C@H](O)[C@@H]3O)[C@@H](O)[C@H]2O)C=CC1
- H(+) [hydron]: CHEBI:15378; formula H, charge 1; SMILES [H+]
Reaction SMILES (left to right): O=C([O-])CC[C@@H](CO)C(=O)[O-].NC(=O)C1=CC=C[N+]([C@@H]2O[C@H](COP(=O)([O-])OP(=O)([O-])OC[C@H]3O[C@@H](N4C=NC5=C4N=CN=C5N)[C@H](O)[C@@H]3O)[C@@H](O)[C@H]2O)=C1>>[H]C(=O)C(CCC(=O)[O-])C(=O)[O-].NC(=O)C1=CN([C@@H]2O[C@H](COP(=O)([O-])OP(=O)([O-])OC[C@H]3O[C@@H](N4C=NC5=C4N=CN=C5N)[C@H](O)[C@@H]3O)[C@@H](O)[C@H]2O)C=CC1.[H+]
Status: approved, chemically balanced.

Enzymes curated in Swiss-Prot (1 proteins, 1 organisms):
- Eubacterium barkeri (Clostridium barkeri): Hgd (Q0QLF5; experimental; PMID:16894175, PMID:18680749)

Literature: PMID:16894175, PMID:18680749

Enzyme classification: EC 1.1.1.291, 2-hydroxymethylglutarate dehydrogenase
Gene Ontology function: GO:0043718 2-hydroxymethylglutarate dehydrogenase activity
Cross-references: MetaCyc 1.1.1.291-RXN; KEGG R07985
Rhea entry RHEA:15505.
